TBC1D22A
Organism: Homo sapiens
Identifier: Q8WUA7
Protein name: TBC1 domain family member 22A

Regulation collected from pathway and interaction resources:
1. Signalling regulators without a cited paper, each activates TBC1D22A: DYRK2, GRK5, NPR2, STK17A, TNNI3K, YES1 [Wang]; MAPKAPK5, PDPK1, PKN1 [PhosphoNetworks, Wang]
2. AR (Androgen receptor) regulates transcription of TBC1D22A [HTRIdb; PMID 20610535]
3. Binding partners, no direction known: ACBD3 [HINT, IntAct; PMID 23572552, 33961781]

Intercellular roles and location: intracellular